EC 2.3.1.42: glycerone-phosphate O-acyltransferase (BRENDA) (part 1 of 2)
Reaction: acyl-CoA + glycerone phosphate = CoA + acylglycerone phosphate
Class: Transferases > Acyltransferases > Transferring groups other than aminoacyl groups
Synonyms: acyltransferase, dihydroxyacetone phosphate, DAP-AT, DHAP acyltransferase, DHAP-AT, DHAPAT, dihydroxyacetone phosphate acyltransferase, dihydroxyacetone-phosphate acyltransferase, dihydroxyacetonephosphate acyltransferase, LmDAT, male sterility protein, TtFARAT
MetaCyc pathways: phosphatidate biosynthesis (yeast); plasmalogen biosynthesis I (aerobic)
KEGG pathways: Glycerophospholipid metabolism

Ballas, L.M.; Bell, R.M. Topography of glycerolipid synthetic enzymes. Synthesis of phosphatidylserine, phosphatidylinositol and glycerolipid intermediates occurs on the cytoplasmic surface of rat liver microsomal vesicles (1981), Biochim. Biophys. Acta, 665, 586-595.
Organisms: Rattus norvegicus, Rattus norvegicus Charles River CD
Protein: female Charles River CD-strain [Rattus norvegicus]
Natural substrates and products: palmitoyl-CoA + dihydroxyacetone phosphate -> CoA + monopalmitoyldihydroxyacetone phosphate (peroxisomal enzyme involved in ether lipid biosynthesis) [Rattus norvegicus]
Substrates and products: acyl-CoA + dihydroxyacetone phosphate -> CoA + acyldihydroxyacetone phosphate (product: i.e. acylglycerone phosphate) [Rattus norvegicus, Rattus norvegicus Charles River CD]; palmitoyl-CoA + dihydroxyacetone phosphate -> CoA + monopalmitoyldihydroxyacetone phosphate (best substrate) [Rattus norvegicus]
Inhibitors (-): chymotrypsin (intact vesicles) [Rattus norvegicus]; Mercuridextran (intact microsomes) [Rattus norvegicus]; Trypsin (intact vesicles) [Rattus norvegicus]
Specific activity: 0.00012 µmol/min/mg [Rattus norvegicus]
Localisation: microsome [Rattus norvegicus]
Source tissue: liver [Rattus norvegicus]
Temperature optimum: 23 °C (assay at) [Rattus norvegicus]

Bell, R.M.; Coleman, R.A. Enzymes of triacylglycerol formation in mammals (1983), The Enzymes, 3rd Ed. (Boyer, P. D. , ed. ), 16, 87-111.
Organisms: Oryctolagus cuniculus, Rattus norvegicus
Natural substrates and products: palmitoyl-CoA + dihydroxyacetone phosphate -> CoA + monopalmitoyldihydroxyacetone phosphate (peroxisomal enzyme involved in ether lipid biosynthesis) [Rattus norvegicus, Oryctolagus cuniculus]
Substrates and products: acyl-CoA + dihydroxyacetone phosphate -> CoA + acyldihydroxyacetone phosphate (product: i.e. acylglycerone phosphate) [Rattus norvegicus, Oryctolagus cuniculus]
Inhibitors (-): glycerol 3-phosphate (adipocyte) [Rattus norvegicus]; N-ethylmaleimide (not peroxisomal enzyme) [Oryctolagus cuniculus, Rattus norvegicus]
Localisation: microsome [Rattus norvegicus, Oryctolagus cuniculus]; mitochondrion (outer membrane) [Rattus norvegicus]; peroxisome [Rattus norvegicus, Oryctolagus cuniculus]
Source tissue: adipocyte [Rattus norvegicus]; distribution, overview [Rattus norvegicus, Oryctolagus cuniculus]
pH optimum: 5.5 (membrane-bound peroxisomal enzyme) [Rattus norvegicus, Oryctolagus cuniculus]; 7.5 (microsomal enzyme) [Rattus norvegicus, Oryctolagus cuniculus]

Bates, E.J.; Saggerson, E.D. A study of the glycerol phosphate acyltransferase and dihydroxyacetone phosphate acyltransferase activities in rat liver mitochondrial and microsomal fractions. Relative distribution in parenchymal and non-parenchymal cells, effects of N-ethylmaleimide, palmitoyl-coenzyme A concentration, starvation, adrenalectomy and anti-insulin serum treatment (1979), Biochem. J., 182, 751-762.
Organisms: Cavia porcellus, Cavia porcellus Hartley, Rattus norvegicus, Rattus norvegicus Sprague-Dawley
Protein: male Dunkin and Hartley strain [Cavia porcellus, Cavia porcellus Hartley]; male Sprague-Dawley [Rattus norvegicus]
Substrates and products: acyl-CoA + dihydroxyacetone phosphate -> CoA + acyldihydroxyacetone phosphate (product: i.e. acylglycerone phosphate) [Cavia porcellus, Rattus norvegicus, Rattus norvegicus Sprague-Dawley, Cavia porcellus Hartley]; palmitoyl-CoA + dihydroxyacetone phosphate -> CoA + monopalmitoyldihydroxyacetone phosphate [Cavia porcellus, Rattus norvegicus, Rattus norvegicus Sprague-Dawley, Cavia porcellus Hartley]
Inhibitors (-): N-ethylmaleimide (no inhibition; not peroxisomal enzyme; weak) [Cavia porcellus, Rattus norvegicus]
Localisation: subcellular distribution [Cavia porcellus, Rattus norvegicus]
Source tissue: liver [Cavia porcellus, Rattus norvegicus]
pH optimum: 7.4 [Cavia porcellus]; 7.4 (assay at) [Rattus norvegicus]
Temperature optimum: 30 °C (assay at) [Cavia porcellus, Rattus norvegicus]
Stability: freezing, crude preparation, stable to [Rattus norvegicus]

Datta, N.S.; Hajra, A.K. Does microsomal glycerophosphate acyltransferase also catalyze the acylation of dihydroxyacetone phosphate? (1984), FEBS Lett., 176, 264-268.
Organisms: Rattus norvegicus, Rattus norvegicus Sprague-Dawley
Protein: male Sprague-Dawley [Rattus norvegicus]
Substrates and products: acyl-CoA + dihydroxyacetone phosphate -> CoA + acyldihydroxyacetone phosphate (product: i.e. acylglycerone phosphate) [Rattus norvegicus, Rattus norvegicus Sprague-Dawley]; palmitoyl-CoA + dihydroxyacetone phosphate -> CoA + monopalmitoyldihydroxyacetone phosphate [Rattus norvegicus, Rattus norvegicus Sprague-Dawley]
Activators (+): deoxycholate (at low concentration) [Rattus norvegicus]; Triton X-100 (stimulation, up to 0.2 mg/ml) [Rattus norvegicus]
Inhibitors (-): deoxycholate (weak, high concentration) [Rattus norvegicus]; glycerol 3-phosphate (weak) [Rattus norvegicus]; N-ethylmaleimide (no inhibition) [Rattus norvegicus]; Triton X-100 (stimulation up to 0.2 mg/ml; weak) [Rattus norvegicus]; Trypsin (not sensitive against) [Rattus norvegicus]
Localisation: microsome [Rattus norvegicus]
Source tissue: liver [Rattus norvegicus]
pH optimum: 7.4 [Rattus norvegicus]
pH range: 5.5-9.5 (about half-maximal activity at pH 5.5 and pH 9.5) [Rattus norvegicus]
Temperature optimum: 37 °C (assay at) [Rattus norvegicus]
Thermal stability: membrane-bound: heat-stable [Rattus norvegicus]; 50 °C (intact microsomes: 25% loss of activity after 30 min) [Rattus norvegicus]; 55 °C (15 min, stable) [Rattus norvegicus]

Schlossman, D.M.; Bell, R.M. Glycerolipid biosynthesis in Saccharomyces cerevisiae: sn-glycerol-3-phosphate and dihydroxyacetone phosphate acyltransferase activities (1978), J. Bacteriol., 133, 1368-1376.
Organisms: Saccharomyces cerevisiae
Protein: S288c
Natural substrates and products: palmitoyl-CoA + dihydroxyacetone phosphate -> CoA + monopalmitoyldihydroxyacetone phosphate (initiates glycerolipid, especially ether-linked glycerolipid, biosynthesis in higher eukaryotes)
Substrates and products: acyl-CoA + dihydroxyacetone phosphate -> CoA + acyldihydroxyacetone phosphate (no acyl-donors are C4-C10-acyl-CoAs; product: i.e. acylglycerone phosphate); dodecanoyl-CoA + dihydroxyacetone phosphate -> CoA + dodecanoyldihydroxyacetone phosphate (i.e. lauroyl-CoA, poor substrate); oleoyl-CoA + dihydroxyacetone phosphate -> CoA + oleoyldihydroxyacetone phosphate (poor substrate); palmitoyl-CoA + dihydroxyacetone phosphate -> CoA + monopalmitoyldihydroxyacetone phosphate; stearoyl-CoA + dihydroxyacetone phosphate -> CoA + stearoyldihydroxyacetone phosphate; tetradecanoyl-CoA + dihydroxyacetone phosphate -> CoA + tetradecanoyldihydroxyacetone phosphate (i.e. myristoyl-CoA)
Activators (+): Triton X-100 (slight stimulation); Triton X-100 (0.1 mg/ml); Triton X-100 (inhibition above 0.1 mg/ml)
Inhibitors (-): glycerol 3-phosphate (competitive to dihydroxyacetone phosphate); N-ethylmaleimide (not peroxisomal enzyme); Triton X-100 (0.1 mg/ml; above 0.1 mg/ml)
Ki: 0.07 mM for glycerol 3-phosphate
KM: 0.79 mM for dihydroxyacetone phosphate
Localisation: membrane
pH optimum: 7
pH range: 7.4 (about half-maximal activity above)
Temperature optimum: 23 °C (assay at)
Thermal stability: 48 °C (t1/2: 4 min)

Zheng, Z.; Zou, J. The initial step of the glycerolipid pathway: identification of glycerol 3-phosphate/dihydroxyacetone phosphate dual substrate acyltransferases in Saccharomyces cerevisiae (2001), J. Biol. Chem., 276, 41710-41716.
Organisms: Saccharomyces cerevisiae
Substrates and products: acyl-CoA + dihydroxyacetone phosphate -> CoA + acyldihydroxyacetone phosphate; cis-9-hexadecenoyl-CoA + dihydroxyacetone phosphate -> CoA + cis-9-hexadecenoyldihydroxyacetone phosphate; Gat1 and Gat2 proteins are glycerol-3-phosphate/dihydroxyacetone phosphate dual substrate-specific sn-1 acyltransferases; octadecenoyl-CoA + dihydroxyacetone phosphate -> CoA + heptadecenoyldihydroxyacetone phosphate; palmitoyl-CoA + dihydroxyacetone phosphate -> CoA + monopalmitoyldihydroxyacetone phosphate; stearoyl-CoA + dihydroxyacetone phosphate -> CoA + stearoyldihydroxyacetone phosphate
Variants: null mutations of GAT1 andGAT2 are lethal
Cloning: genes GAT1 and GAT2, expression in Escherichia coli DH5alpha, Gat1 and Gat2 proteins are glycerol-3-phosphate/dihydroxyacetone phosphate dual substrate-specific sn-1 acyltransferases, amino acid sequence analysis

Hajra, A. Biosynthesis of acyl dihydroxyacetone phosphate in guinea pig liver mitochondria (1968), J. Biol. Chem., 243, 3458-3465.
Organisms: Cavia porcellus
Substrates and products: acyl-CoA + dihydroxyacetone phosphate -> CoA + acyldihydroxyacetone phosphate (i.e. glycerone phosphate, saturated acyl-CoAs preferred over unsaturated; product: i.e. acylglycerone phosphate); arachidonoyl-CoA + dihydroxyacetone phosphate -> CoA + arachidonoyldihydroxyacetone phosphate (i.e. eicosatetraenoyl-CoA, poor substrate); dodecanoyl-CoA + dihydroxyacetone phosphate -> CoA + dodecanoyldihydroxyacetone phosphate; elaidoyl-CoA + dihydroxyacetone phosphate -> CoA + elaidoyldihydroxyacetone phosphate (poor substrate, mitochondrial enzyme); heptadecanoyl-CoA + dihydroxyacetone phosphate -> CoA + heptadecanoyldihydroxyacetone phosphate; lignoceroyl-CoA + dihydroxyacetone phosphate -> CoA + lignoceroyldihydroxyacetone phosphate (poor substrate); linoleoyl-CoA + dihydroxyacetone phosphate -> CoA + linoleoyldihydroxyacetone phosphate (poor substrate, mitochondrial enzyme); nonadecanoyl-CoA + dihydroxyacetone phosphate -> CoA + nonadecanoyldihydroxyacetone phosphate (poor substrate); nonanoyl-CoA + dihydroxyacetone phosphate -> CoA + nonanoyldihydroxyacetone phosphate (poor substrate); oleoyl-CoA + dihydroxyacetone phosphate -> CoA + oleoyldihydroxyacetone phosphate (poor substrate); oleoyl-CoA + dihydroxyacetone phosphate -> CoA + oleoyldihydroxyacetone phosphate (mitochondrial enzyme); palmitoyl-CoA + dihydroxyacetone phosphate -> CoA + monopalmitoyldihydroxyacetone phosphate (best substrate); palmitoyl-CoA + dihydroxyacetone phosphate -> CoA + monopalmitoyldihydroxyacetone phosphate (not palmitoylcarnitine); pentadecanoyl-CoA + dihydroxyacetone phosphate -> CoA + pentadecanoyldihydroxyacetone phosphate; stearoyl-CoA + dihydroxyacetone phosphate -> CoA + stearoyldihydroxyacetone phosphate; tetradecanoyl-CoA + dihydroxyacetone phosphate -> CoA + tetradecanoyldihydroxyacetone phosphate (i.e. myristoyl-CoA)
Activators (+): F- (activation, membrane-bound enzyme)
Inhibitors (-): 5,5'-dithio-bis(2-nitrobenzoate) (not (10 mM)); bovine serum albumin (weak); cholate; deoxycholate; DL-carnitine; glycerol 3-phosphate (weak); palmitoyl-CoA (weak, above 0.6 mM); Triton X-100; Tween 20
Localisation: microsome; mitochondrion
Source tissue: heart; kidney; liver
Temperature optimum: 37 °C (assay at)

Rock, C.O.; Fitzgerald, V.; Snyder, F. Properties of dihydroxyacetone phosphate acyltransferase in the harderian gland (1977), J. Biol. Chem., 252, 6363-6366.
Organisms: Oryctolagus cuniculus
Protein: adult male New Zealand White
Natural substrates and products: palmitoyl-CoA + dihydroxyacetone phosphate -> CoA + monopalmitoyldihydroxyacetone phosphate (reaction in phosphatidic acid biosynthesis); palmitoyl-CoA + dihydroxyacetone phosphate -> CoA + monopalmitoyldihydroxyacetone phosphate (peroxisomal enzyme involved in ether lipid biosynthesis)
Substrates and products: acyl-CoA + dihydroxyacetone phosphate -> CoA + acyldihydroxyacetone phosphate; palmitoyl-CoA + dihydroxyacetone phosphate -> CoA + monopalmitoyldihydroxyacetone phosphate
Metals and ions: no activation by EDTA
Activators (+): cholate (20fold activation, 4 mM); deoxycholate (20fold stimulation and solubilization of membrane-bound microsomal activity)
Inhibitors (-): Ca2+ (in crude enzyme extract); glycerol 3-phosphate (not); Mg2+ (in crude enzyme extract); Mn2+ (in crude enzyme extract); N-ethylmaleimide (not peroxisomal enzyme)
KM: 0.7 mM for dihydroxyacetone phosphate
Localisation: microsome (active site exposed to lumenal surface)
Source tissue: harderian gland

Jones, C.L.; Hajra, A.K. Properties of guinea pig liver peroxisomal dihydroxyacetone phosphate acyltransferase (1980), J. Biol. Chem., 255, 8289-8295.
Organisms: Cavia porcellus
Substrates and products: acyl-CoA + dihydroxyacetone phosphate -> CoA + acyldihydroxyacetone phosphate (product: i.e. acylglycerone phosphate); palmitoyl-CoA + dihydroxyacetone phosphate -> CoA + monopalmitoyldihydroxyacetone phosphate
Metals and ions: no activation by Mg2+, partially purified
Activators (+): asolectin (activation, i.e. crude soybean phospholipid preparation containing phosphatidylcholine, phosphatidylethanolamine and phosphatidylinositol); bovine serum albumin (activation, by inhibiting the formation of palmitoyl-CoA micelles); cholate; Detergents (stimulation and solubilization of membrane-bound microsomal activity, e.g. Lubrol WX, cholate and deoxycholate); F- (activation, membrane-bound enzyme); Triton X-100
Inhibitors (-): Cu2+; glycerol 3-phosphate (pH 6.0-7.0); N-ethylmaleimide (not peroxisomal enzyme); palmitoyl-CoA (above 0.08 mM; bovine serum albumin protects); Tris-maleate buffer (pH 5.0-6.0); Trypsin
KM: 0.04 mM for palmitoyl-CoA (pH 5.5)
Localisation: mitochondrion; subcellular distribution; not: cytosol; peroxisome
Source tissue: liver
pH optimum: 5.5 (membrane-bound peroxisomal enzyme); 5.5 (optimum without detergent, no activity at pH 5.5 in presence of cholate); 7.4 (optimum with detergent)
pH range: 5.5-9 (detectable activity in this range)
Temperature optimum: 37 °C (assay at)
Thermal stability: membrane-bound: heat-stable; solubilized: heat-labile; 48 °C (t1/2: 13 min); 55 °C (15 min stable, crude peroxisomal preparation); 60 °C (10 min stable); 60 °C (crude peroxisomal preparation); 65 °C (inactivation within 15 min, crude peroxisomal preparation)
Storage: -20°C, up to 1 month

Jones, C.L.; Hajra, A.K. Solubilization and partial purification of dihydroxyacetone-phosphate acyltransferase from guinea pig liver (1983), Arch. Biochem. Biophys., 226, 155-165.
Organisms: Cavia porcellus
Substrates and products: acyl-CoA + dihydroxyacetone phosphate <=> CoA + acyldihydroxyacetone phosphate (i.e. glycerone phosphate, saturated acyl-CoAs preferred over unsaturated; product: i.e. acylglycerone phosphate); arachidonoyl-CoA + dihydroxyacetone phosphate <=> CoA + arachidonoyldihydroxyacetone phosphate (i.e. eicosatetraenoyl-CoA, poor substrate); linoleoyl-CoA + dihydroxyacetone phosphate <=> CoA + linoleoyldihydroxyacetone phosphate; oleoyl-CoA + dihydroxyacetone phosphate <=> CoA + oleoyldihydroxyacetone phosphate (poor substrate); palmitoyl-CoA + dihydroxyacetone phosphate <=> CoA + monopalmitoyldihydroxyacetone phosphate (best substrate); stearoyl-CoA + dihydroxyacetone phosphate -> CoA + stearoyldihydroxyacetone phosphate (acylation at 35% the rate of palmitoyl-CoA)
Metals and ions: no activation by Ca2+; no activation by Mg2+, partially purified; no activation by Mn2+, partially purified
Activators (+): asolectin (activation, i.e. crude soybean phospholipid preparation containing phosphatidylcholine, phosphatidylethanolamine and phosphatidylinositol); Phospholipid (crude peroxisomal phospholipids); Phospholipid (at low concentration: phosphatidylserine and phosphatidylethanolamine, both inhibitory at high concentration); Phospholipid (phosphatidylglycerol); Phospholipid (activation, e.g. phosphatidylcholine, dilauroylphosphatidylcholine)
Inhibitors (-): 5,5'-dithio-bis(2-nitrobenzoate) (i.e. DTNB); Cd2+; cholate (above 2 mg/ml); Cu2+; iodoacetamide (5 mM, weak); p-chloromercuriphenylsulfonic acid (5 mM); phosphatidic acid; phosphatidylethanolamine (above 1.5 mM); phosphatidylinositol; phosphatidylserine (above 1.5 mM)
KM: 0.065 mM for palmitoyl-CoA; 0.1-0.5 mM for dihydroxyacetone phosphate (in presence of asolectin)
Specific activity: 0.106 µmol/min/mg; 0.212 µmol/min/mg
Localisation: peroxisome
Source tissue: liver
pH optimum: 6.4 (in presence of asolectin); 7-8.2 (broad)
pH range: 6-9 (about half-maximal activity at pH 6.0 and pH 9.0, in the presence of asolectin)
Temperature optimum: 37 °C (assay at)
Thermal stability: 48 °C (t1/2: 15 min); 51 °C (t1/2: 15 min, with asolectin); 60 °C (10 min stable); 60 °C (intact peroxisomes)
Stability: asolectin stabilizes against inactivation during freezing and thawing; DEAE-Sephacel chromatography inactivates; freezing inactivates; isoelectric focusing inactivates
Storage: 2-4°C, 30-50% loss of activity after 1 month, DTT stabilizes during storage
Purification: partial, solubilized with sodium cholate-KCl

Dobrowsky, R.T.; Ballas, L.M. Peroxisomal dihydroxyacetone phosphate acyltransferase. Effect of acetaldehyde on the intact and solubilized activity (1987), J. Biol. Chem., 262, 3136-3139.
Organisms: Cavia porcellus, Cavia porcellus Hartley
Protein: female, Hartley strain [Cavia porcellus, Cavia porcellus Hartley]
Substrates and products: acyl-CoA + dihydroxyacetone phosphate -> CoA + acyldihydroxyacetone phosphate [Cavia porcellus, Cavia porcellus Hartley]; palmitoyl-CoA + dihydroxyacetone phosphate -> CoA + monopalmitoyldihydroxyacetone phosphate [Cavia porcellus, Cavia porcellus Hartley]
Activators (+): acetaldehyde (130-400% stimulation at 10-250 mM, whole peroxisomes) [Cavia porcellus]
Inhibitors (-): acetaldehyde (above 0.01 M, microsomal enzyme, above 0.2 M, solubilized peroxisomal enzyme) [Cavia porcellus]; glycerol 3-phosphate (not) [Cavia porcellus]
Localisation: peroxisome [Cavia porcellus]
Source tissue: liver [Cavia porcellus]
Temperature optimum: 37 °C (assay at) [Cavia porcellus]
Purification: with taurocholate [Cavia porcellus]

Bell, R.M. Enzymes of glycerolipid synthesis in eukaryotes (1980), Annu. Rev. Biochem., 49, 459-487.
Organisms: Cavia porcellus, Oryctolagus cuniculus, Rattus norvegicus
Substrates and products: acyl-CoA + dihydroxyacetone phosphate -> CoA + acyldihydroxyacetone phosphate (product: i.e. acylglycerone phosphate) [Cavia porcellus, Rattus norvegicus, Oryctolagus cuniculus]
Source tissue: adipocyte [Cavia porcellus, Rattus norvegicus]; brain [Rattus norvegicus]; harderian gland [Oryctolagus cuniculus]; liver [Cavia porcellus, Rattus norvegicus, Oryctolagus cuniculus]; distribution, overview [Cavia porcellus, Rattus norvegicus, Oryctolagus cuniculus]

Webber, K.O.; Hajra, A.K. Dihydroxyacetone phosphate acyltransferase (1992), Methods Enzymol., 209, 92-98.
Organisms: Cavia porcellus
Substrates and products: acyl-CoA + dihydroxyacetone phosphate -> CoA + acyldihydroxyacetone phosphate (product: i.e. acylglycerone phosphate); palmitoyl-CoA + dihydroxyacetone phosphate -> CoA + monopalmitoyldihydroxyacetone phosphate
Activators (+): asolectin (activation, i.e. crude soybean phospholipid preparation containing phosphatidylcholine, phosphatidylethanolamine and phosphatidylinositol); bovine serum albumin (activation, by inhibiting the formation of palmitoyl-CoA micelles); heating membranes to 50°C prior to assay increases activity of membrane-bound enzyme; Phospholipid
Inhibitors (-): 5,5'-dithio-bis(2-nitrobenzoate) (5 mM, moderate; i.e. DTNB); iodoacetamide (not); N-ethylmaleimide (not peroxisomal enzyme); p-chloromercuriphenylsulfonic acid (moderate); palmitoyl-CoA (bovine serum albumin protects)
KM: 0.04-0.2 mM for dihydroxyacetone phosphate (membrane-bound enzyme, pH 7.4); 0.06 mM for dihydroxyacetone phosphate (purified enzyme, pH 7.4); 0.1-0.5 mM for dihydroxyacetone phosphate (solubilized, pH 7.4)
Specific activity: 3.35 µmol/min/mg (purified enzyme)
Localisation: peroxisome
Source tissue: liver
Subunits: x * 69000, SDS-PAGE
Molecular weight: 69000 Da (x * 69000, SDS-PAGE); 90000 Da (gel filtration)
pH optimum: 5.5 (membrane-bound peroxisomal enzyme); 7.4 (detergent-solubilized enzyme)
Temperature optimum: 37 °C (assay at)
Thermal stability: membrane-bound: heat-stable; solubilized: heat-labile; 40 °C (significant loss of activity)
Stability: heating membranes to 50°C prior to assay increases activity of membrane-bound enzyme

Webber, K.O.; Hajra, A.K. Purification of dihydroxyacetone phosphate acyltransferase from guinea pig liver peroxisomes (1993), Arch. Biochem. Biophys., 300, 88-97.
Organisms: Cavia porcellus
Natural substrates and products: palmitoyl-CoA + dihydroxyacetone phosphate -> CoA + monopalmitoyldihydroxyacetone phosphate (initiates glycerolipid, especially ether-linked glycerolipid, biosynthesis in higher eukaryotes)
Substrates and products: acyl-CoA + dihydroxyacetone phosphate -> CoA + acyldihydroxyacetone phosphate (product: i.e. acylglycerone phosphate); palmitoyl-CoA + dihydroxyacetone phosphate -> CoA + monopalmitoyldihydroxyacetone phosphate
Activators (+): Phospholipid (activation, e.g. phosphatidylcholine, dilauroylphosphatidylcholine)
Inhibitors (-): CoA; coenzyme A (kinetics); N-ethylmaleimide (weak)
Ki: 0.76 mM for CoA
KM: 0.061-0.078 mM for dihydroxyacetone phosphate
Specific activity: 2.47 µmol/min/mg (purified enzyme)
Localisation: peroxisome
Source tissue: liver
Subunits: x * 69000, SDS-PAGE
Molecular weight: 69000 Da (x * 69000, SDS-PAGE); 90000 Da (gel filtration)
Temperature optimum: 37 °C (assay at)
Purification: with 3-[(3-cholamidopropyl)dimethylammonio]-1-propanesulfonate, i.e. CHAPS, plus 0.15 M NaCl

Patel, B.N.; Mackness, M.I.; Connock, M.J. Effect of pyrophosphate on dihydroxyacetone-phosphate acyltransferase activity in male albino mouse tissues (1985), Biochem. Soc. Trans., 13, 249.
Organisms: Mus musculus
Protein: male albino
Natural substrates and products: palmitoyl-CoA + dihydroxyacetone phosphate -> CoA + monopalmitoyldihydroxyacetone phosphate
Substrates and products: acyl-CoA + dihydroxyacetone phosphate -> CoA + acyldihydroxyacetone phosphate (product: i.e. acylglycerone phosphate)
Activators (+): diphosphate (30fold activation at 10 mM)
KM: 0.02 mM for dihydroxyacetone phosphate
Localisation: peroxisome
Source tissue: kidney; liver

Schlossman, D.M.; Bell, R.M. Microsomal sn-glycerol 3-phosphate and dihydroxyacetone phosphate acyltransferase activities from liver and other tissues (1977), Arch. Biochem. Biophys., 182, 737-742.
Organisms: Rattus norvegicus
Protein: female Charles River CD-strain
Substrates and products: acyl-CoA + dihydroxyacetone phosphate -> CoA + acyldihydroxyacetone phosphate (no acyl-donors are C4-C10-acyl-CoAs; product: i.e. acylglycerone phosphate); dodecanoyl-CoA + dihydroxyacetone phosphate -> CoA + dodecanoyldihydroxyacetone phosphate; oleoyl-CoA + dihydroxyacetone phosphate -> CoA + oleoyldihydroxyacetone phosphate; palmitoyl-CoA + dihydroxyacetone phosphate -> CoA + monopalmitoyldihydroxyacetone phosphate (best substrate); stearoyl-CoA + dihydroxyacetone phosphate -> CoA + stearoyldihydroxyacetone phosphate; tetradecanoyl-CoA + dihydroxyacetone phosphate -> CoA + tetradecanoyldihydroxyacetone phosphate (i.e. myristoyl-CoA)
Activators (+): deoxycholate (slight stimulation); Triton X-100 (slight stimulation); Triton X-100 (above 0.2 mg/ml)
Inhibitors (-): deoxycholate (above 0.2 mg/ml); glycerol 3-phosphate (tissue distribution); N-ethylmaleimide (microsomal enzyme: strong); Triton X-100 (above 0.2 mg/ml); Trypsin
Ki: values for enzymes from various tissues; 0.12 mM for glycerol 3-phosphate
KM: values for enzymes from various tissues
Localisation: microsome
Source tissue: brain; intestine (mucosa); kidney; liver; lung
pH optimum: 7-7.4
pH range: 6.5-8.5 (about half-maximal activity at pH 6.5 and pH 8.5)
Temperature optimum: 23 °C (assay at)
Thermal stability: 44 °C (t1/2: 10 min)

Declercq, P.E.; Haagsman, H.P.; Van Veldhoven, P.; Debeer, L.J.; Van Golde, L.M.G.; Mannaerts, G.P. Rat liver dihydroxyacetone-phosphate acyltransferases and their contribution to glycerolipid synthesis (1984), J. Biol. Chem., 259, 9064-9075.
Organisms: Rattus norvegicus
Protein: female Wistar
Natural substrates and products: palmitoyl-CoA + dihydroxyacetone phosphate -> CoA + monopalmitoyldihydroxyacetone phosphate (peroxisomal enzyme involved in ether lipid biosynthesis)
Substrates and products: acyl-CoA + dihydroxyacetone phosphate -> CoA + acyldihydroxyacetone phosphate (product: i.e. acylglycerone phosphate); palmitoyl-CoA + dihydroxyacetone phosphate -> CoA + monopalmitoyldihydroxyacetone phosphate (mitochondrial enzyme)
Inhibitors (-): deoxycholate (inactivation); glycerol 3-phosphate (strong, extraperoxisomal activities); N-ethylmaleimide (mitochondrial enzyme: weak; not peroxisomal enzyme); SDS; Triton X-100
Localisation: endoplasmic reticulum; microsome; mitochondrion (membrane-bound, may be side-reaction of glycerol 3-phosphate acyltransferase); suborganellar localization; peroxisome (predominantly, marker enzyme for peroxisomal membrane)
Source tissue: liver
pH optimum: 5.7-6 (intact peroxisomes); 7-8 (mitochondrial enzyme); 7 (purified microsomes)
pH range: 5.1-8.5 (about half-maximal activity at pH 5.1 and pH 8.5)
Temperature optimum: 30 °C (assay at)
Application: analysis (peroxisomal enzyme can be used as marker enzyme for peroxisomal membrane due to insensitivity to glycerol-3-phosphate)

Schutgens, R.B.H.; Romeyn, G.J.; Ofman, R.; Van den Bosch, H.; Tager, J.M.; Wanders, R.J.A. Acyl-CoA:dihydroxyacetone phosphate acyltransferase in human skin fibroblasts: study of its properties using a new assay method [published erratum appears in Biochim Biophys Acta 1987 Sep 25;921(2):415] (1986), Biochim. Biophys. Acta, 879, 286-291.
Organisms: Homo sapiens
Natural substrates and products: palmitoyl-CoA + dihydroxyacetone phosphate -> CoA + monopalmitoyldihydroxyacetone phosphate (peroxisomal enzyme involved in ether lipid biosynthesis)
Substrates and products: acyl-CoA + dihydroxyacetone phosphate -> CoA + acyldihydroxyacetone phosphate (no acyl-acceptor is glycerol 3-phosphate; product: i.e. acylglycerone phosphate); palmitoyl-CoA + dihydroxyacetone phosphate -> CoA + monopalmitoyldihydroxyacetone phosphate
Activators (+): Triton X-100 (above 0.025% w/v); Triton X-100 (0.01% w/v)
Inhibitors (-): Triton X-100 (0.01% w/v; above 0.025% w/v)
Localisation: membrane; peroxisome (catalytic site at inner surface of peroxisomal membrane)
Source tissue: skin fibroblast
pH optimum: 5.5; 5.5-8.2 (broad optimum)
pH range: 5.4-7.3 (about half-maximal activity at pH 5.4 and pH 7.3)
Temperature optimum: 37 °C (assay at)

Hardeman, D.; Van den Bosch, H. Rat liver dihydroxyacetone-phosphate acyltransferase: enzyme characteristics and localization studies (1988), Biochim. Biophys. Acta, 963, 1-9.
Organisms: Rattus norvegicus
Protein: female Wistar
Substrates and products: acyl-CoA + dihydroxyacetone phosphate -> CoA + acyldihydroxyacetone phosphate (product: i.e. acylglycerone phosphate); palmitoyl-CoA + dihydroxyacetone phosphate -> CoA + monopalmitoyldihydroxyacetone phosphate
Metals and ions: no activation by Mg2+, partially purified
Activators (+): F- (not)
Inhibitors (-): cholate; Triton X-100; Trypsin
Specific activity: 0.0056 µmol/min/mg
Localisation: microsome; subcellular distribution; peroxisome (catalytic site at inner surface of peroxisomal membrane)
Source tissue: liver
pH optimum: 6.5-8 (peroxisomal enzyme)
Temperature optimum: 37 °C (assay at)

Johnston, J.M.; Paltauf, F. Lipid metabolism in inositol-deficient yeast, Saccharomyces carlsbergensis. II. Incorporation of labeled precursors into lipids by whole cells and activities of some enzymes involved in lipid formation (1970), Biochim. Biophys. Acta, 218, 431-440.
Organisms: Saccharomyces pastorianus

Causeret, C.; Bentejac, M.; Albet, S.; Teubner, B.; Bugaut, M. Copurification of dihydroxyacetone-phosphate acyl-transferase and other peroxisomal proteins from liver of fenofibrate-treated rats (1997), Biochimie, 79, 423-433.
Organisms: Rattus norvegicus
Substrates and products: acyl-CoA + dihydroxyacetone phosphate -> CoA + acyldihydroxyacetone phosphate
Specific activity: 0.861 µmol/min/mg (pH 7.4, partially purified enzyme)
Localisation: peroxisome (membrane-bound)
Source tissue: liver
Subunits: immunological, SDS-PAGE and amino acid sequencing analysis of partially purified protein
Molecular weight: amino acid sequence determination; 66000 Da (gel filtration)
pH optimum: 5.5 (membrane-bound peroxisomal enzyme); 7.4 (optimum with detergent)
Purification: peroxisomal, partial

Singh, H.; Beckman, K.; Poulos, A. Exclusive localization in peroxisomes of dihydroxyacetone phosphate acyltransferase and alkyl-dihydroxyacetone phosphate synthase in rat liver (1993), J. Lipid Res., 34, 467-477.
Organisms: Rattus norvegicus
Substrates and products: acyl-CoA + dihydroxyacetone phosphate -> CoA + acyldihydroxyacetone phosphate
Localisation: microsome (low activity); mitochondrion; peroxisome; plasma membrane
Source tissue: liver

De Vet, E.C.J.M.; Ijlst, L.; Oostheim, W.; Dekker, C.; Moser, H.W.; Van den Bosch, H.; Wanders, R.J.A. Ether lipid biosynthesis: alkyl-dihydroxyacetonephosphate synthase protein deficiency leads to reduced dihydroxyacetonephosphate acyltransferase activities (1999), J. Lipid Res., 40, 1998-2003.
Organisms: Homo sapiens
Natural substrates and products: patients affected with rhizomelic chondrodysplasia punctata show reduced enzyme activity due to a defect in peroxisomal targeting; palmitoyl-CoA + dihydroxyacetone phosphate -> CoA + monopalmitoyldihydroxyacetone phosphate (peroxisomal enzyme involved in ether lipid biosynthesis)
Substrates and products: acyl-CoA + dihydroxyacetone phosphate -> CoA + acyldihydroxyacetone phosphate
Specific activity: 0.000091 µmol/min/mg
Localisation: peroxisome
Source tissue: fibroblast (cell culture)
Variants: deficient cell line caused by DNA 128 bp deletion leading to premature stop, strongly reduced activity; patients affected with rhizomelic chondrodysplasia punctata show reduced enzyme activity due to a defect in peroxisomal targeting, point mutation at nucleotide 848 leading to a premature stop
pH optimum: 5.4 (assay at)
Names used: DHAPAT

Ofman, R.; Wanders, R.J.A. Purification of peroxisomal acyl-CoA:dihydroxyacetonephosphate acyltransferase from human placenta (1994), Biochim. Biophys. Acta, 1206, 27-34.
Organisms: Homo sapiens
Natural substrates and products: enzyme amount is reduced by 90% in Zellweger syndrome; palmitoyl-CoA + dihydroxyacetone phosphate -> CoA + monopalmitoyldihydroxyacetone phosphate
Substrates and products: acyl-CoA + dihydroxyacetone phosphate -> CoA + acyldihydroxyacetone phosphate; cis-9-hexadecenoyl-CoA + dihydroxyacetone phosphate -> CoA + cis-9-hexadecenoyldihydroxyacetone phosphate; palmitoyl-CoA + dihydroxyacetone phosphate -> CoA + monopalmitoyldihydroxyacetone phosphate (best substrate); tetradecanoyl-CoA + dihydroxyacetone phosphate -> CoA + tetradecanoyldihydroxyacetone phosphate (i.e. myristoyl-CoA)
Specific activity: 0.00061 µmol/min/mg (purified enzyme)
Localisation: peroxisome
Source tissue: liver; placenta; skin fibroblast
Variants: enzyme amount is reduced by 90% in Zellweger syndrome
Subunits: monomer (1 * 65000, SDS-PAGE)
Molecular weight: 60000-80000 Da (gel filtration); 65000 Da (1 * 65000, SDS-PAGE)
Temperature optimum: 37 °C (assay at)
Stability: dipalmitoylphosphatidylcholine stabilizes purified enzyme
Purification: peroxisomal from placenta, with 3-[(3-cholamidopropyl)dimethylammonio]-1-propanesulfonate, i.e. CHAPS, plus 1 M KCl
Names used: DHAPAT